MNXR159102: Lecithin-Cholesterol Acyltransferase, Formation of 1-Stearoylglycerophosphocholine

Reaction: Cholesterol ester (from FULLR2) + 1-octadecanoyl-sn-glycero-3-phosphocholine = cholesterol + phosphatidylcholine(1+)
Not balanced or not checked.

The same reaction in each source database:
- BiGG LCAT15e (Lecithin-Cholesterol Acyltransferase, Formation of 1-Stearoylglycerophosphocholine): Cholesterol ester (from FULLR2) + 1-Stearoylglycerophosphocholine = Chsterol c + Phosphatidylcholine (homo sapiens)
